Syne1 (spectrin repeat containing, nuclear envelope 1)
Mus musculus, PhosphoSitePlus regulatory sites

Protein type: Actin-binding; Membrane protein, integral; RNA-binding
UniProt: Q6ZWR6

Modified sites with a known effect (2):
- S1366 phosphorylation: SSHERFLsFSSLESL | function: receptor internalization, induced; molecular association, regulation; intracellular localization | process: cytoskeletal reorganization | protein binding: ACTB (induced) | note: localization to dendritic spines, GluA2 internalization | PMID 24191017
- S1389 phosphorylation: EFSKRTEsIATQAEN | function: receptor internalization, induced; molecular association, regulation; intracellular localization | process: cytoskeletal reorganization | protein binding: ACTB (induced) | note: localization to dendritic spines, GluA2 internalization | PMID 24191017
